# Serine/threonine-protein kinase mTOR (gene MTOR, UniProt P42345, HMDBP02611, locus 1p36.2); also called FK506-binding protein 12-rapamycin complex-associated protein 1, FKBP12-rapamycin complex-associated protein, Mammalian target of rapamycin, Mechanistic target of rapamycin, RAPT1, Rapamycin target protein 1, mTOR

Organism: Homo sapiens
Type: enzyme
EC: 2.7.11.1, 2.7.10.2
Location: Golgi apparatus membrane; Peripheral membrane protein; Peripheral membrane protein; Peripheral membrane protein; Endoplasmic reticulum membrane; Cytoplasmic side; Cytoplasmic side; Cytoplasmic side; Mitochondrion outer membrane
General function: Involved in binding
Specific function: Kinase subunit of both mTORC1 and mTORC2, which regulate cell growth and survival in response to nutrient and hormonal signals. mTORC1 is activated in response to growth factors or amino-acids. Amino-acid-signaling to mTORC1 is mediated by Rag GTPases, which cause amino-acid-induced relocalization of mTOR within the endomembrane system. Growth factor-stimulated mTORC1 activation involves AKT1-mediated phosphorylation of TSC1-TSC2, which leads to the activation of the RHEB GTPase that potently activates the protein kinase activity of mTORC1. Activated mTORC1 up-regulates protein synthesis by phosphorylating key regulators of mRNA translation and ribosome synthesis. mTORC1 phosphorylates EIF4EBP1 and releases it from inhibiting the elongation initiation factor 4E (eiF4E). mTORC1 phosphorylates and activates S6K1 at 'Thr-421', which then promotes protein synthesis by phosphorylating PDCD4 and targeting it for degradation. mTORC2 is also activated by growth factors, but seems to be nutrient- insensitive. mTORC2 seems to function upstream of Rho GTPases to regulate the actin cytoskeleton, probably by activating one or more Rho-type guanine nucleotide exchange factors. mTORC2 promotes the serum-induced formation of stress-fibers or F-actin. mTORC2 plays a critical role in AKT1 'Ser-473' phosphorylation, which may facilitate the phosphorylation of the activation loop of AKT1 on 'Thr-308' by PDK1 which is a prerequisite for full activation. mTORC2 regulates the phosphorylation of SGK1 at 'Ser-422'. mTORC2 also modulates the phosphorylation of PRKCA on 'Ser-657'
Domains: PI3_PI4_kinase (PF00454), FAT (PF02259), FATC (PF02260), Rapamycin_bind (PF08771)

## Pathways
Bafetinib Inhibition of BCR-ABL (SMP31699); BCR-ABL Action in CML Pathogenesis (SMP31692); Bosutinib Inhibition of BCR-ABL (SMP31698); Dasatinib Inhibition of BCR-ABL (SMP31696); Glutaminolysis and Cancer (SMP02298); Imatinib Inhibition of BCR-ABL (SMP31694); Leucine Stimulation on Insulin Signaling (SMP00682); Nilotinib Inhibition of BCR-ABL (SMP31697); Ponatinib Inhibition of BCR-ABL (SMP31700)

## Associated metabolites
Pimecrolimus (PMID 12113647); Sirolimus (PMID 20005306, 19620795, 12742462, 11752352); Everolimus (PMID 18466433, 20155724, 19774211, 19344392, 20569080, 20531964, 11752352); Temsirolimus (PMID 18265991, 17935273, 11752352)

## Gene Ontology
Function: binding; phosphotransferase activity, alcohol group as acceptor; transferase activity, transferring phosphorus-containing groups; transferase activity; catalytic activity

## References
PMID 15489334, PMID 16710414, PMID 19608861, PMID 18669648, PMID 18691976, PMID 19369195, PMID 18187866, PMID 17344846, PMID 9653645, PMID 20427287, PMID 15718470, PMID 12150926, PMID 18925875, PMID 8008069, PMID 11426320, PMID 7809080, PMID 9434772, PMID 11853878, PMID 12150925, PMID 12408816, PMID 11930000, PMID 12718876, PMID 15268862, PMID 14578359, PMID 15467718, PMID 17599906, PMID 18497260, PMID 19446321, PMID 8662507, PMID 10089303